D (Shal) (TC 1.A.1.2)
Organism: Homo sapiens
Source: UniProt family, subfamily

Members (3):
KCND1, KCND2, KCND3